Caption: Overview of insulin regulation on intrahepatic pathways in the postprandial state in healthy (A) and individuals with NAFLD or defined as insulin resistant (B). In the fasting state non-esterified fatty acids (NEFA) from the lipolysis of subcutaneous and visceral adipose tissue enter the liver and mix with fatty acids (FAs) from the cytosolic triacylglycerol (TAG) storage pool and those from de novo lipogenesis (DNL). FAs are then preferentially partitioned toward the oxidation pathway where the acetyl Co-A produced can enter the tricarboxylic acid cycle to produce CO2 or ketogenic pathway, where the ketone bodies 3-hydroxybutyrate and acetoacetate are produced. FAs are also esterified to TAG and utilised in the production of very low-density lipoprotein (VLDL) particles. In the transition to the postprandial state, and after consumption of a mixed meal, FAs from the diet also enter the liver and mix with endogenous sources. The postprandial increase in plasma insulin concentrations suppresses adipose tissue lipolysis, decreasing the flux of NEFA to the liver. Within the liver, insulin upregulates the DNL pathway, leading to suppression in FA oxidation, VLDL production and secretion, and gluconeogenesis. Thus, during the postprandial period, cellular metabolism rapidly shifts away from energy supply to energy storage (A) and back again. In individuals with an ‘unhealthy’ phenotype (e.g. NAFLD, insulin resistance) the postprandial increase in plasma insulin concentrations will not suppress adipose tissue lipolysis to the same extent as in a ‘healthy’ individual, leading to a higher flux of NEFA to the intrahepatic FA pool. Within the liver, insulin will further upregulate the DNL pathway, leading to a greater contribution of FA to the FA pool, FA oxidation will be suppressed, and ceramide production may be increased, whilst VLDL production and secretion and gluconeogenesis are not attenuated. During the postprandial period in these individuals FAs will partitioned toward esterification pathways and utilised in the production of VLDL particles or stored in the cytosolic TAG storage pool rather than entering oxidation pathways (B).
Paper: Hyperinsulinaemia: does it tip the balance toward intrahepatic fat accumulation?. Leanne Hodson, et al. Endocr Connect. 2019 Oct;8(10):R157-R168. PMC6826170, F1
Pathway figure: Overview of insulin regulation on intrahepatic pathways in the postprandial state in healthy (A) and individuals with NAFLD or defined as insulin resistant (B)
